Regulon: TrpR regulon
Organism: Shewanella baltica OS155
Source: RegPrecise 3
Regulator type: Transcription factor
Regulation mode: repressor
Size: 3 genes in 2 operons
Method: comparative genomics reconstruction; positions are relative to the first gene's start codon
Biological process: Aromatic amino acid metabolism
Effector: Tryptophan
Regulator family: TrpR
Regulator locus tag: Sbal_1224
Regulog: TrpR - Shewanellaceae

Regulated operons:
Operon aroF-tyrA
  Site: TGTAATGGTGTAGCATTACA at -130 (score 6.7)
  aroF (Sbal_1214): 2-keto-3-deoxy-D-arabino-heptulosonate-7-phosphate synthase (EC 2.5.1.54)
  tyrA (Sbal_1215): Chorismate mutase I (EC 5.4.99.5) / Cyclohexadienyl dehydrogenase (EC 1.3.1.12)(EC 1.3.1.43)
Operon trpR
  Site: TGTAATGCTTGAACAGTACT at -33 (score 5.9)
  trpR (Sbal_1224): Trp operon repressor
